A compound

Properties
* Formula: C41H45O22
* Exact mass: 889.2402
* Mol weight: 889.78

Reactions
* p-Coumaroyl-D-glucose + Cyanidin 3-O-(6''-glucosyl-2''-xylosylgalactoside) <=> beta-D-Glucose + this compound (R10236, EC 2.3.1.213)

Classification
* Lipids > PK  Polyketides > PK12 Flavonoids > PK1201 Anthocyanidins

The compound described above: Cyanidin 3-O-[6-O-(6-O-4-hydroxycinnamoyl-beta-D-glucosyl)-2-O-beta-D-xylosyl-beta-D-galactoside]
KEGG compound C20460

Cross-references
* PubChem: 163312197
* LIPIDMAPS: LMPK12010103
